histidine porin OpdC histidine porin OpdC (opdC, PA0162); also called opdC

Organism: Pseudomonas aeruginosa PAO1
Location: Outer Membrane Vesicle
General function: transport
Specific function: porin activity